Automatic matches of the figure's words to Homo sapiens gene names (unchecked): ABCG8, ABCG5, ABCA1, LDLR, ACAT2, NPC1L1

Caption: Proposed cholesterol-lowering mechanisms of PS. Intestinal PS mediated lowering of cholesterol is facilitated through decreased micellarization of cholesterol esters resulting in decreased absorption and increased fecal sterol loss. Decreased intestinal cholesterol status activates the transcription factor SREBP2, resulting in the increase of lipoprotein receptors LDLr and SR-B1, facilitating the excretion of plasma cholesterol via the TICE pathway. Decreased expression of NPC1L1 and diminished activity levels of ACAT-2 and MTP coupled with the activation of LXR-mediated expression of ABCG5/G8 further inhibit cholesterol absorption and packaging into chylomicrons. Similarly, reduced hepatic cholesterol concentrations result in SREBP2 activation resulting in a subsequent upregulation of LDLr and HMG-CoAr. Hepatic LXR activation also induces cholesterol efflux transporters ABCG5/G8 and ABCA1 resulting in reduced hepatic cholesterol status.Abbreviations: adenosine triphosphate binding cassette A1 (ABCA1), adenosine triphosphate binding cassette G5/G8 (ABCG5/G8), acyltransferase-2 (ACAT-2), 3-hydroxy-3-methylglutaryl-CoA reductase (HMG-CoAr), liver X receptor (LXR), microsomal triglyceride transport protein (MTP), Niemann-Pick C1-like 1 (NPC1L1), phytosterols (PS), scavenger receptor class B type 1 (SR-B1), sterol response element binding protein 2 (SREBP2), transintestinal cholesterol excretion (TICE)
Paper: The Lipid-Lowering Effects and Associated Mechanisms of Dietary Phytosterol Supplementation. Jerad H Dumolt, et al. Curr Pharm Des. 2017;23(34):5077-5085. PMC6317074, F1
Pathway figure: Proposed cholesterol-lowering mechanisms of PS
